Reaction catalysed:
- Preferential cleavage: -Glu-|-Xaa- >> -Asp-|-Xaa-. Preference for Pro or Leu at P2 and Phe at P3. Cleavage of -Glu-|-Asp- and -Glu-|-Pro- bonds is slow

Swiss-Prot proteins (1 in 1 organisms):
- Streptomyces griseus: sprE (Q07006)

This is EC 3.4.21.82, glutamyl endopeptidase II.
Other names: GluSGP; glutamic acid-specific protease
Class: Hydrolases (EC 3.-.-.-) > Acting on peptide bonds (peptidases) (EC 3.4.-.-) > Serine endopeptidases (EC 3.4.21.-)
Comments:
- Inhibited by (18-Leu->Glu) modified turkey ovomucoid third domain.
- Belongs to peptidase family S1E.
